Reaction: H2O + Neurotensin <-> L-Asparagine + Lys-Pro-Arg-Pro-Tyr-Ile-Leu-NH2 + pyroGlu-Leu-Tyr-Glu (SABIO-RK)
MetaNetX Reaction: MNXR172335

Mus musculus: meprin A (EC 3.4.24.18).
  Neurotensin + H2O => L-Asparagine + Lys-Pro-Arg-Pro-Tyr-Ile-Leu-NH2 + pyroGlu-Leu-Tyr-Glu; rate law Michaelis-Menten; pH 8.7; concentration(unknown compound) 1.6e-08 M, kcat/Km(Neurotensin) 1.1e+05 M^-1 s^-1, Km(Neurotensin) 6.8e-05 M, kcat 7.6 s^-1
Also curated for: Mus musculus EC 3.4.24.18 meprin A (PMID 1883833).